MNXR131849: cholesterol 24-hydroxylase

Reaction: testosterone + H(+) + O2 + NADPH = NADP(+) + 2beta-hydroxytestosterone + H2O
Mass and charge balanced.
EC numbers: 1.14.14.25 (cholesterol 24-hydroxylase); 1.14.14.55 (quinine 3-monooxygenase)

The same reaction in each source database:
- SABIO-RK 13212: H+ + NADPH + O2 + Testosterone = H2O + NADP+ + 2-Hydroxytestosterone
- SABIO-RK 7145: H+ + NADPH + O2 + Testosterone = H2O + NADP+ + 2beta-Hydroxytestosterone
